HP1-BETA-H3K9me (HP1-BETA (CBX1)-H3K9me)
Signalling relations curated in SPIKE. Organism: Homo sapiens.
Supression of gama-H2AX phosphorylation after DSB to DNA. After CK2-dependent phosphorylation (the result of DSB damage to DNA, HP1-beta is released fro the histone, enabling the later phosphorylation of gama-H2AX Nabieh Ayoub, Anand D. Jeyasekharan1, Juan A. Bernal1 & Ashok R. Venkitaraman1 Nature 453:682 2008

Complex with members: CBX1, H3-4, H3
Upstream: CK2 inhibits (-) HP1-BETA-H3K9me by phosphorylation, acting on CBX1 [Ayoub 2008, PMID 18438399]
Downstream: HP1-BETA-H3K9me inhibits (-) the regulation of H2AX by ATM, acting on ATM [Ayoub 2008, PMID 18438399]